Organism: Homo sapiens
Source: DisGeNet, disease

Members (20):
AHR, CCL2, CCL3, CCL4, CYP1A1, CYP1A2, ELF3, FGF7, HMOX1, IL6, MME, NGF, NTRK1, PDGFD, SIRT1, TGFA, TLR4, TNC, TNF, TNFRSF1A

Category: Chronic Lung Injury